emindole DB biosynthetic gene cluster (FunBGCs FBGC00742)

Organism: Aspergillus desertorum CBS 653.73

Genes, in cluster order
- desC (DBA45433.1; 330 aa, -): prenyltransferase DesC
- desB (DBA45434.1; 239 aa, +): terpene cyclase DesB
- desM (DBA45435.1; 485 aa, +): FAD-dependent monooxygenase DesM
- desA (357 aa, +): hypothetical protein DesA
- desG (DBA45436.1; 379 aa, +): geranylgeranyl pyrophosphate synthase DesG

References: PMID 36710518